NDI1 (SGD:S000004589)
Organism: Saccharomyces cerevisiae S288C
Type: Gene Ontology causal activity model

Annotated activities:
- NDI1 has NADH dehydrogenase (ubiquinone) (non-electrogenic) activity [PMID 3138118]
- NDI1 acts in positive regulation of apoptotic process [PMID 16436509]
- NDI1 acts in mitochondrial electron transport, NADH to ubiquinone [PMID 1900238]
Other statements:
- NDI1 (located in mitochondrial matrix) [PMID 1900238]
- NDI1 (located in mitochondrion) [PMID 24769239]